Organism: Chloroflexus aggregans (strain MD-66 / DSM 9485)

Sub-pathway: L-leucine from 3-methyl-2-oxobutanoate
Step 2 of 4: 3-isopropylmalate dehydratase small subunit, gene leuD (Cagg_1246), UniProt B8G7X5, EC 4.2.1.33
  (2R,3S)-3-isopropylmalate = (2S)-2-isopropylmalate [RHEA:32287]
  Evidence for the pathway: by sequence model

Pathway: L-leucine biosynthesis (amino-acid biosynthesis) in Chloroflexus aggregans (strain MD-66 / DSM 9485).
